epoxomicin
Homo sapiens, Comparative Toxicogenomics Database, MeSH C078846

Epoxomicin results in increased expression of protein:
- BIRC5, TNFRSF10B (PMID 17510429)
- CDH1 (PMID 35124418)
- HIF1A (PMID 25192544)
- NFE2L2 (PMID 22558124)

Epoxomicin results in increased expression of mRNA:
- PSMA2, PSMB6, PSMC4 (PMID 27345029)

Epoxomicin results in decreased expression of mRNA:
- PACRG, PRKN (PMID 18586549)

Epoxomicin affects the expression of protein alternative form:
- CFLAR (PMID 17510429)

Epoxomicin affects the localization of protein:
- DAO (PMID 28451739)

Epoxomicin results in increased activity of protein:
- HSF1 (PMID 34170685)

Epoxomicin results in increased cleavage of protein:
- PARP1 (PMID 20153345)

Epoxomicin results in increased ubiquitination of protein:
- SP1 (PMID 17409431)

Interactions in context:
- epoxomicin inhibits the reaction [Tetrachlorodibenzodioxin results in increased degradation of AHR protein] (PMID 17445780)
- epoxomicin inhibits the reaction [Aspirin results in decreased expression of BIRC5 protein] (PMID 18483385)
- NFE2L2 protein alternative form inhibits the reaction [epoxomicin results in increased expression of CDH1 protein] (PMID 35124418)
- epoxomicin inhibits the reaction [NSC606985 results in decreased expression of CEBPA protein] (PMID 19662097)
- epoxomicin inhibits the reaction [scutellarin inhibits the reaction [[cobaltous chloride co-treated with Glucose] results in increased expression of HIF1A protein]] (PMID 25192544)
- epoxomicin inhibits the reaction [scutellarin results in decreased expression of HIF1A protein] (PMID 25192544)
- epoxomicin results in increased expression of and affects the localization of NFE2L1 protein (PMID 27345029)
- NFE2L1 protein affects the reaction [epoxomicin results in increased expression of PSMA2 mRNA] (PMID 27345029)
- NFE2L1 protein affects the reaction [epoxomicin results in increased expression of PSMB6 mRNA] (PMID 27345029)
- NFE2L1 protein affects the reaction [epoxomicin results in increased expression of PSMC4 mRNA] (PMID 27345029)
- quinoline-val-asp(OMe)-CH2-OPH inhibits the reaction [epoxomicin results in increased cleavage of PARP1 protein] (PMID 20153345)
- Ascorbic Acid inhibits the reaction [epoxomicin results in increased expression of PSMB6 mRNA] (PMID 27345029)
- sulforaphane inhibits the reaction [epoxomicin results in increased expression of PSMB6 mRNA] (PMID 27345029)
- epoxomicin inhibits the reaction [5-(4-((6-(allyloxy)-2,5,7,8-tetramethylchroman-2-yl)methoxy)-3-methoxybenzylidene)thiazolidine-2,4-dione results in decreased expression of SP1 protein] (PMID 17409431)
- epoxomicin inhibits the reaction [5-(4-((6-(allyloxy)-2,5,7,8-tetramethylchroman-2-yl)methoxy)-3-methoxybenzylidene)thiazolidine-2,4-dione results in increased degradation of SP1 protein] (PMID 17409431)
- epoxomicin inhibits the reaction [5-(4-((6-(allyloxy)-2,5,7,8-tetramethylchroman-2-yl)methoxy)-3-methoxybenzylidene)thiazolidine-2,4-dione results in decreased expression of TAF1 protein] (PMID 17409431)
- epoxomicin inhibits the reaction [Cycloheximide results in decreased expression of and results in decreased stability of TARDBP protein mutant form] (PMID 24477737)
- epoxomicin inhibits the reaction [Cycloheximide results in decreased expression of TARDBP protein] (PMID 24477737)

Effects on cell and tissue processes:
- epoxomicin results in decreased cell growth, in Neurons, Cell Line, Tumor (PMID 27345029)
- epoxomicin results in increased protein oxidation, in Neurons, Cell Line, Tumor (PMID 27345029)
- epoxomicin affects protein sumoylation, in THP-1 Cells (PMID 35001170)
- epoxomicin affects protein ubiquitination, in THP-1 Cells (PMID 35001170)
- epoxomicin results in increased protein ubiquitination, in Neurons, Cell Line, Tumor (PMID 27345029)
- Ascorbic Acid inhibits the reaction [epoxomicin results in increased reactive oxygen species biosynthetic process], in Neurons, Cell Line, Tumor (PMID 27345029)
- epoxomicin results in increased reactive oxygen species biosynthetic process, in Neurons, Cell Line, Tumor (PMID 27345029)
- sulforaphane inhibits the reaction [epoxomicin results in increased reactive oxygen species biosynthetic process], in Neurons, Cell Line, Tumor (PMID 27345029)
